Olfr68 (MGI:MGI:1341790)
Organism: Mus musculus
Type: Gene Ontology causal activity model

Annotated activities:
- Or52a5 acts causally upstream of or within sensory perception of smell [sequence alignment: PMID 14611657]
- Or52a5 acts causally upstream of or within G protein-coupled receptor signaling pathway [sequence alignment: PMID 14611657]
- Or52a5 has olfactory receptor activity [sequence alignment: PMID 14611657]
Other statements:
- Or52a5 (located in membrane) [sequence alignment: PMID 14611657]